A human disease entry

Pathogens:
- Poliovirus 1
- Poliovirus 2
- Poliovirus 3

This disease is Acute poliomyelitis.
KEGG disease H00376
Also called: Polio
Category: Viral infectious disease

Acute poliomyelitis, often called polio, is an infectious disease caused by any of the three serotypes of poliovirus, an enterovirus in the Picornaviridae family of +ssRNA viruses. Only a small proportion of poliovirus infections results in paralytic poliomyelitis due to the viral invasion to the central nervous system.

Classification:
- Human diseases in ICD-11 classification > 01 Certain infectious or parasitic diseases > Viral infections of the central nervous system > 1C81  Acute poliomyelitis
- Genome-based classification of infectious diseases > Viral infections > Infections caused by +ssRNA viruses
- Infectious diseases by law in Japan [br08406.html]
- Specified pathogens by law in Japan [br08416.html]

Cross-references:
- ICD-11: 1C81
- MeSH: D011051
- MedlinePlus: 001402

References:
- Nathanson N and Kew OM. From emergence to eradication: the epidemiology of poliomyelitis deconstructed. Am J Epidemiol 172:1213-29 (2010) doi:10.1093/aje/kwq320
